Possible Homo sapiens genes, matched automatically to the figure's text: TLR4, KHK, NLRP3, ATF6, FAS, IL18, IL19

Caption: Fructose pathway involved in oxidative stress and inflammation. In the hepatocyte, fructose sugar is rapidly metabolized by KHK, depleting ATP and resulting in uric acid accumulation. Uric acid activates NADPH oxidase with production of ROS, which activates mitochondrial ROS production and stimulates UPR in ER. ER stress may also activate mitochondrial ROS production and vice versa. Moreover, ER stress contributes to progression of hepatic steatosis activating lipogenic genes via PERK, ATF4, and IRE1 and inducing SREBP-1c that increases the activity of ACC and FAS. As a response of excessive oxidative stress, inflammatory and apoptotic pathways are activated through JNK, NFkB, and CHOP, resulting in an increased production of cytokines (IL1ß, TNFa, IL19), which plays an important role in the development of NASH. Fructose consumption may alter GUT microbiota and intestinal permeability, increasing endotoxin translocation of, for example, LPS, the most common PAMPs, into the liver via portal circulation. PAMPs may activate TLR4 that promotes the Kupffer activation and, subsequently, inflammatory pathways. Altered lipid homeostasis and fatty acids such as palmitate, in which production is promoted by fructose, may activate TLR4. TLR4, but also the excess of fat, activate the inflammasome involved in production of inflammatory cytokines. ACC, Acetyl-CoA carboxylase; ATF4, activating transcription factor 4; CHOP, CCAAT/enhancer-binding homologous protein; IRE1, inositol-requiring signaling protein 1; IL, interleukin; FAS, fatty acids synthase; JNK, c-Jun N-terminal kinase; KHK, ketohexokinase; FFA, free, fatty acids; LPS, lipopolysaccharide; NASH, non-alcoholic steatohepatitis; NFkB, nuclear factor kB; NLRP3, PAMPs, pathogen-associated molecular patterns; PERK, protein kinase RNA-like ER kinase; SREBP1c, sterol regulatory element-binding protein 1c; TNFα, tumor necrosis factor alfa; TLR4, toll-like receptor 4.
Paper: The Role of Fructose in Non-Alcoholic Steatohepatitis: Old Relationship and New Insights. Alessandro Federico, et al. Nutrients. 2021 Apr;13(4):1314. PMC8074203, F3
Pathway figure: Fructose in Non-Alcoholic Steatohepatitis: Old Relationship and New Insights
